Curated chemical-gene interactions, Comparative Toxicogenomics Database
Organism: Gallus gallus

The compound results in decreased expression of mRNA:
- CYP1A4, IGF1 (PMID 33683738)

The compound results in increased expression of mRNA:
- FGF19, VTG2 (PMID 33683738)

Interactions in context:
- the compound inhibits the reaction [[6-fluorotestosterone co-treated with Norgestrel] binds to and results in increased activity of AR protein] (PMID 33049310)
- the compound binds to and results in increased activity of ESR1 protein (PMID 33049310)

Effects on cell and tissue processes:
- the compound results in increased positive regulation of cell death, in Liver, Hepatocytes (PMID 33683738)

Compound: 4-cumylphenol (MeSH C516284)
